Mitogen-activated protein kinase (MAPK) signalling pathway
Novel Approaches to Treatment of Advanced Melanoma: A Review on Targeted Therapy and Immunotherapy. Anna Niezgoda, et al. Biomed Res Int. 2015;2015:851387. PMC4478296, Figure 2

Mitogen-activated protein kinase (MAPK) signalling pathway. MAPK pathway is responsible for differentiation, proliferation, and survival of the cells. Mutations on particular stages of the pathway lead to uncontrolled enhancements of these processes.

Possible Homo sapiens genes, matched automatically to the figure's text: EGFR, KIT, GRB2, MTOR
